# zinc finger MYM-type protein 1
KEGG ortholog K24674
Symbol: ZMYM1

Functional classification:
- KEGG Orthology (KO) > Brite Hierarchies > Protein families: signaling and cellular processes > Domain-containing proteins not elsewhere classified
- Domain-containing proteins not elsewhere classified > Zinc finger domain-containing proteins > MYM-type zinc finger domain-containing proteins

Genes in model organisms:
- Homo sapiens (human): ZMYM1
- Mus musculus (house mouse): Zmym1
- Rattus norvegicus (rat): Zmym1

References:
- Varier RA et al. Recruitment of the Mammalian Histone-modifying EMSY Complex to Target Genes Is Regulated by ZNF131. J Biol Chem 291:7313-24 (2016) doi:10.1074/jbc.M115.701227
